Regulon: MetR regulon
Species: Shewanella sp MR-7
Database: RegPrecise 3
Biological process: Methionine biosynthesis
Effector: Homocysteine
Regulator family: LysR
Regulator locus tag: Shewmr7_0653
Regulog: MetR - Shewanellaceae
Regulator type: Transcription factor
Regulation mode: activator (repressor)
Size: 7 genes in 6 operons
Method: comparative genomics reconstruction; positions are relative to the first gene's start codon

Regulated operons:
Operon metE
  Sites: GTGAATTTCGCTCAT at -189 (score 4.4); TTGAAATCAATTCGG at -167 (score 4.3)
  metE (Shewmr7_0654): 5-methyltetrahydropteroyltriglutamate--homocysteine methyltransferase (EC 2.1.1.14)
Operon metR
  Sites: CCGAATTGATTTCAA at -48 (score 4.3); ATGAGCGAAATTCAC at -26 (score 4.4)
  metR (Shewmr7_0653): Homocysteine-responsive transcriptional regulator of methionine metabolism, LysR family
Operon glyA
  Site: TTGAGGCGAGTTCAA at -120 (score 4.2)
  glyA (Shewmr7_1160): Serine hydroxymethyltransferase (EC 2.1.2.1)
Operon ilvI-ilvH
  Sites: ATGAAATTGTTTCAA at -243 (score 4.7); TTGAAATGTGTTCTT at -203 (score 3.9)
  ilvI (Shewmr7_1830): Acetolactate synthase large subunit (EC 2.2.1.6)
  ilvH (Shewmr7_1829): Acetolactate synthase small subunit (EC 2.2.1.6)
Operon metC
  Site: TTGAGGCAAACTCAT at -109 (score 4.3)
  metC (Shewmr7_2281): Cystathionine beta-lyase (EC 4.4.1.8)
Operon luxS
  Site: ATGAGATGATTTCAT at -111 (score 4.8)
  luxS (Shewmr7_0972): S-ribosylhomocysteine lyase (EC 4.4.1.21) / Autoinducer-2 production protein LuxS
